Pathway figure: Hepatic Methionine Homeostasis Is Conserved in C57BL/6N Mice on High-Fat Diet Despite Major Changes in Hepatic One-Carbon Metabolism
Paper: Hepatic Methionine Homeostasis Is Conserved in C57BL/6N Mice on High-Fat Diet Despite Major Changes in Hepatic One-Carbon Metabolism. Christoph Dahlhoff, et al. PLoS One. 2013;8(3):e57387. PMC3589430, F1

Caption: Enzymes of the methionine cycle, folate cycle, sarcosine pathway and transsulfuration pathway are numbered and depicted as follows: 1, MAT, Methionine adenosyltransferase; 2, SAM-dependent methyltransferase; 3, AHCY, S-adenosylhomocysteine hydrolase; 4, CHDH, Choline oxidase and BADH, Betaine aldehyde dehydrogenase; 5, BHMT, Betaine-homocysteine methyltransferase; 6, DMGDH, Dimethylglycine dehydrogenase; 7, SARDH, Sarcosine dehydrogenase or PIPOX, Pipecolic acid oxidase; 8, GNMT, Glycine methyltransferase; 9, MTR, Methionine synthase; 10, SHMT1/2, Serine hydroxymethyltransferase 1 or 2; 11, MTHFR, 5,10-methylenetetrahydrofolate reductase; 12, CBS, Cystathionine β-synthase; 13, CTH, Cystathionase; 14, CDO1, Cysteine dioxygenase 1; 15, GOT1, Glutamate oxaloacetate transaminase 1; 16, CSAD, Cysteine sulfinic acid decarboxylase; 17, GCL, Glutamate-cysteine ligase; 18, GSS, Glutathione synthetase.
